# Lipid IIA
KEGG compound C19884

Properties:
Formula: C73H139N3O26P2
Exact mass: 1535.9122
Mol weight: 1536.83

Reactions:
Undecaprenyl phosphate alpha-L-Ara4N + 2,3,2'3'-Tetrakis(3-hydroxytetradecanoyl)-D-glucosaminyl-1,6-beta-D-glucosamine 1,4'-bisphosphate <=> Lipid IIA + di-trans,poly-cis-Undecaprenyl phosphate (R09773, EC 2.4.2.43)
Palmitoylphosphatidylcholine + Lipid IIA <=> 2-Acyl-sn-glycero-3-phosphocholine + Lipid IIB (R12206, EC 2.3.1.251)

Pathways:
Lipopolysaccharide biosynthesis (map00540)

Classification:
Lipids > SL  Saccharolipids > SL01 Acylaminosugars > SL0104 Tetraacylaminosugars

Cross-references:
PubChem: 135626350
